Kinetic measurements of one enzymatic reaction
Arabidopsis thaliana: peptide-methionine (R)-S-oxide reductase (EC 1.8.4.12), MSRB2 (Q9C5C8). Source: The Arabidopsis plastidic methionine sulfoxide reductase B proteins. Sequence and activity characteristics, comparison of the expression with plastidic methionine sulfoxide reductase A, and induction by photooxidative stress (PMID 15923321).
  forward direction; rate law Michaelis-Menten; recombinant; pH 8, 37 °C; kcat/Km(Dabsyl-L-methionine (R)-sulfoxide) 370 ± 48 M^-1 s^-1, concentration(Dithioerythritol) 0.02 M, Km(Dabsyl-L-methionine (R)-sulfoxide) 5.406e-05 ± 1.79e-06 M, kcat 0.02 ± 0.002 s^-1
Arabidopsis thaliana: peptide-methionine (R)-S-oxide reductase (EC 1.8.4.12), MSRB1 (Q9C8M2). Source: The Arabidopsis plastidic methionine sulfoxide reductase B proteins. Sequence and activity characteristics, comparison of the expression with plastidic methionine sulfoxide reductase A, and induction by photooxidative stress (PMID 15923321).
  forward direction; rate law Michaelis-Menten; recombinant; pH 8, 37 °C; concentration(Dithioerythritol) 0.02 M, Km(Dabsyl-L-methionine (R)-sulfoxide) 7.853e-05 ± 2.17e-06 M, kcat/Km(Dabsyl-L-methionine (R)-sulfoxide) 891 ± 78 M^-1 s^-1, kcat 0.07 ± 0.004 s^-1

Reaction: Dithioerythritol + Dabsyl-L-methionine (R)-sulfoxide <-> H2O + Dithioerythritol disulfide + Dabsyl-L-methionine (SABIO-RK)